Kinetic measurements of one enzymatic reaction
Pseudomonas putida: benzoylformate decarboxylase (EC 4.1.1.7), mdlC (P20906). Source: Exchanging the substrate specificities of pyruvate decarboxylase from Zymomonas mobilis and benzoylformate decarboxylase from Pseudomonas putida (PMID 15930043).
  forward direction; rate law Michaelis-Menten; recombinant; pH 6, 30 °C; Km(2-Oxohexanoate) 0.0041 M, kcat/Km(2-Oxohexanoate) 5100 M^-1 s^-1, Ki(2-Oxohexanoate) 0.025 M, kcat 21 s^-1, concentration(2-Oxohexanoate) 3e-05 to 0.03 M
  forward direction
Zymomonas mobilis: pyruvate decarboxylase (EC 4.1.1.1), pdc (P06672). Source: Exchanging the substrate specificities of pyruvate decarboxylase from Zymomonas mobilis and benzoylformate decarboxylase from Pseudomonas putida (PMID 15930043).
  forward direction
  forward direction; rate law Michaelis-Menten; recombinant; pH 6.5, 30 °C; concentration(2-Oxohexanoate) 3e-05 to 0.03 M, kcat 4 s^-1, kcat/Km(2-Oxohexanoate) 300 M^-1 s^-1, Km(2-Oxohexanoate) 0.0127 M

Reaction: 2-Oxohexanoate <-> CO2 + Pentanal (SABIO-RK)